Coq5, coenzyme Q5 homolog, methyltransferase (S. cerevisiae) (Rattus norvegicus)

Lipid-related gene in the LIPID MAPS Proteome Database (LMP013247). Gene ID 304542. UniProt Q4G064.

Synonyms: RGD1310857;
Alternate names: 2-methoxy-6-polyprenyl-1,4-benzoquinol methylase, mitochondrial; ubiquinone biosynthesis methyltransferase COQ5, mitochondrial;
Map Location: 12q16
EC Number: 2.1.1.201
Catalytic Activity: S-adenosyl-L-methionine + 2-methoxy-6-all- trans-polyprenyl-1,4-benzoquinol = S-adenosyl-L-homocysteine + 6- methoxy-3-methyl-2-all-trans-polyprenyl-1,4-benzoquinol.
Function: Methyltransferase required for the conversion of 2- polyprenyl-6-methoxy-1,4-benzoquinol (DDMQH2) to 2-polyprenyl-3- methyl-6-methoxy-1,4-benzoquinol (DMQH2)
Pathway: Cofactor biosynthesis; ubiquinone biosynthesis.
Similarity: Belongs to the class I-like SAM-binding methyltransferase superfamily. UbiE family
Subcellular Location: Mitochondrion .
KEGG pathways: Metabolic pathways; Ubiquinone and other terpenoid-quinone biosynthesis; Ubiquinone biosynthesis, eukaryotes, 4-hydroxybenzoate => ubiquinone
Reactome pathways: Metabolism; Metabolism of lipids and lipoproteins; Ubiquinol biosynthesis
GO function: methyltransferase activity (IEA)
GO process: ubiquinone biosynthetic process (IEA)
GO component: mitochondrion (IEA)
Domains: S-adenosyl-L-methionine-dependent methyltransferase; UbiE/COQ5 methyltransferase; UbiE/COQ5 methyltransferase, conserved site